Possible Homo sapiens genes, matched automatically to the figure's text: MTHFR, CBS, CSAD

Caption: Overview of the transsulfuration pathway. The pathway results in the generation of cysteine from homocysteine, which in turn, is derived from dietary methionine in mammals. CBS condenses homocysteine with serine to generate cystathionine, the substrate for CSE, to generate cysteine. CSE can generate H2S from either cysteine or homocysteine. While CSE can utilize cysteine to generate H2S, CBS uses a combination of cysteine and homocysteine to generate H2S. A third H2S‐generating enzyme, MPST, in conjunction with cysteine amino acid transferase (CAT) utilizes cysteine to generate H2S. The transsulfuration pathway intersects with the transmethylation pathway at homocysteine, which can be remethylated back to methionine by N5,N10‐methylenetetrahydrofolate reductase (MTHFR). The cysteine generated by the pathway can be chanelled into GSH synthesis by the action of the enzymes, γ‐glutamyl cysteine synthetase (γ‐GCS) and glutathione synthetase (GS) or converted to other sulfur‐containing molecules such as taurine. Taurine is generated by the action of three enzymes, CDO, cysteine sulfinic acid decarboxylase (CSAD) and hypotaurine dehydrogenase (HTAU‐DH).
Paper: Regulators of the transsulfuration pathway. Juan I Sbodio, et al. Br J Pharmacol. 2019 Feb;176(4):583-593. PMC6346075, F1
Pathway figure: Transsulfuration pathway
